A KEGG ortholog group

Functional classification:
- KEGG Orthology (KO) > Brite Hierarchies > Protein families: signaling and cellular processes > Transporters
- Transporters > Other transporters > Others

Name of this ortholog: entericidin B
KEGG ortholog K16348
Symbol: ecnB

Genes in model organisms:
- Escherichia coli K-12 MG1655: ecnB

Cross-references:
- TC: 9.B.13.1.1

References:
- Bishop RE et al. The entericidin locus of Escherichia coli and its implications for programmed bacterial cell death. J Mol Biol 280:583-96 (1998) PMID:9677290
